Chorismate biosynthesis in Micrococcus luteus (strain ATCC 4698 / DSM 20030 / JCM 1464 / CCM 169 / CCUG 5858 / IAM 1056 / NBRC 3333 / NCIMB 9278 / NCTC 2665 / VKM Ac-2230) (Micrococcus lysodeikticus)

Class: Metabolic intermediate biosynthesis

Sub-pathway: chorismate from D-erythrose 4-phosphate and phosphoenolpyruvate
Step 7 of 7: Chorismate synthase, gene aroC (Mlut_12680), UniProt C5CCG1, EC 4.2.3.5
  5-O-(1-carboxyvinyl)-3-phosphoshikimate = chorismate + phosphate [RHEA:21020]
  Cofactors: FMNH2
  Evidence for the pathway: by sequence model
